Regulator: RNF10 (ring finger protein 10)
Species: Homo sapiens
Database: CollecTRI2
Regulator class: candidate transcription cofactor
Content: signed links from curated resources and from text mining of abstracts (ExTRI2); counts in brackets are statements of an increase or a decrease

Activated targets (4):
- CASP3 (caspase 3): ExTRI2; PMID 29723537
- CDH1 (cadherin 1): ExTRI2; PMID 36054164
- MAG (myelin associated glycoprotein): ExTRI2 (2 up, 0 down); PMID 18941509
- MEOX2 (mesenchyme homeobox 2): ExTRI2 (2 up, 1 down); PMID 36713029, 30597731, 16335786

Repressed targets (7):
- BCL2 (BCL2 apoptosis regulator): ExTRI2; PMID 29723537
- CCL2 (C-C motif chemokine ligand 2): ExTRI2; PMID 31173254
- CCND1 (cyclin D1): ExTRI2; PMID 31173254
- CDK4 (cyclin dependent kinase 4): ExTRI2; PMID 31173254
- PCNA (proliferating cell nuclear antigen): ExTRI2; PMID 36054164
- TNF (tumor necrosis factor): ExTRI2; PMID 31173254
- TWIST1 (twist family bHLH transcription factor 1): ExTRI2; PMID 36054164
